Level of organisation: Cellular
Cell type: neuron
Organ: brain
Component: object synapse (GO:0045202), action disrupted
Upstream events: Disruption, action potential generation
Downstream events: Hippocampal anatomy, Altered
Taxa (evidence): mouse (high), rat (high), human (high)
Life stages: During brain development (high)
Sex: Male (high), Female (high)

Name: Altered neurotransmission in development
Key event 2005, AOP-Wiki

Part of:
- Binding to voltage gate sodium channels during development leads to cognitive impairment (AOP 442, as key event)

How it works:
The arrival of the nerve impulse at the presynaptic terminal of the nerve’s axon stimulates the release of neurotransmitter into the synaptic cleft. The neuron is a secretory cell and the secretory product, the neurotransmitter, is released to span the distance between neurons, the chemical synapse.
Neurotransmitters synthesized by the neuron are stored in the presynaptic element, inside the pre- synaptic vesicles. Release of neurotransmitter can be described by probabilistic principles. The probability of neurotransmitter release is very low under normal “resting” conditions but increases dramatically upon depolarization of the axonal nerve terminal by an action potential (AP). AP depolarization of the presynaptic site of the axon terminal causes voltage gated Ca2+ channels to open. Calcium ions entering the cell initiate a signalling cascade that causes small membrane-bound vesicles, called pre-synaptic vesicles, containing neurotransmitter molecules to fuse with the presynaptic membrane. Neurotransmitters are then released, diffuse across the space between the presynaptic and postsynaptic neurons, the synaptic cleft, and bind to their appropriate receptors on the postsynaptic membrane. Signalling is then terminated by three different mechanisms: diffusion of the neurotransmitter out of the synaptic cleft, degradation of neurotransmitter by specific enzymes (e.g. acetylcholinesterase), or reuptake of the neurotransmitter by glia cells and the presynaptic neuron.
In principle different neurons excrete excitatory or inhibitory neurotransmitters, inducing in the postsynaptic membrane either a depolarisation or hyperpolarisation, respectively. In consequence these actions either trigger or impede the generation of a new postsynaptic depolarization. Neurons integrate the various excitatory and inhibitory signals they receive from the large number of synapses with their presynaptic network, resulting in a net signalling event in their postsynaptic targets.
Disruption of neurotransmission during development can result in permanent changes in nervous system function.

How it is measured or detected:
Neurotransmission can be measured by a wide variety of different approaches. The same technologies described in KE2 for AP generation can be used to measure neurotransmission by applying different protocols. These include patch clamp, intracellular and extracellular recordings, microelectrode array (MEA) recordings. KE 2005 can be measured using many methodologies that examine neural connectivity (i.e., neurotransmission), including the in vitro NNF assay. A standardized NNF test system to assess the potential impact of chemical exposure on neural network formation and function has been developed using rodent cortical neurons (Frank et al., 2017). Depending on the type of recording used, electrophysiological techniques capture presynaptic events such as the action potential arriving at the terminal that induces a release of neurotransmitter, or post-synaptic events, such as post-synaptic excitatory or inhibitory responses. These responses are induced by binding of neurotransmitter to postsynaptic membrane receptors. These electrical signals are the consequence of neurotransmitter diffusion from the pre- to the postsynaptic element, binding of neurotransmitter molecules to postsynaptic receptors and induction of the postsynaptic current.
Biochemical assessment of neurotransmission (i.e. in vivo microdialysis or in vitro measurement of neurotransmitters released into the media) are also common and well described in the literature.
For further details, see Khadria (2022) and Ogden (1994).
Patch Clamp
Intracellular recordings measure neurotransmission following stimulation of presynaptic neurons via excitatory and inhibitory currents by electrodes positioned inside the postsynaptic neuron. Similar currents can be assessed using patch clamp techniques.
In extracellular field potential recordings stimulating electrodes placed on the input presynaptic axonal field induce after a short synaptic delay a response in the postsynaptic cells reflecting neurotransmission.
In microelectrode arrays, neurotransmission is reflected by parameters including synchronized network activity, correlation of neuronal activity across multiple electrodes, and activity evoked by direct stimulation.
As described above for KE2, Action Potential Generation, optical approaches can also be used to measure neurotransmission, such as the use of pH sensitive dyes that are incorporated into the pre-synaptic vesicles, dyes that change fluorescent properties once released into the synaptic cleft due to a difference in pH between the vesicle compartment and the synaptic cleft.

Taxonomic applicability:
The process of neurotransmission is generally similar in structure/function across most taxa with nervous systems (Libenskind et al. 2017; Roschchina 2010). This includes studies using both in vitro and in vivo methods. In vertebrates, synaptic transmission usually travels in one direction. The process of synaptic transmission has been well-studied and is described in many standard neurophysiology textbooks.
Components of the synapse include (a) a presynaptic module, in which calcium signals are transduced into chemical secretions (known as excitation–secretion coupling); (b) a postsynaptic module (postsynaptic density), which comprises the proteins that support the specialized postsynaptic membrane and the signalling that goes on there; and (c) a module that determines the specific wiring diagram of neurons during development (axonogenesis). Connections between neurons can be, in this way, mapped by acquiring and analyzing electron microscopic wiring diagrams. For the module “c”, during development, and after injury, axons must grow and find their correct synaptic targets. Electrical activity in neurons and neural networks can stabilize structural connections at the synapse, while loss of activity leads to elimination of synapses. The proteins responsible for this targeting include secreted and membrane-bound signals and receptors that have not been as well studied in an evolutionary framework as for the other modules.
Despite its apparent specialization for neuronal signalling, the excitation–secretion system in neurons comprises many ancient gene families. However, like the transduction module, these gene families are often used differently in the various animal lineages. The proteins involved in docking and in recycling are, for the most part, conserved across eukaryotes (Liebenskind et al. 2017).
Several neurotransmitters have been found not only in animals, but also in plants and microorganisms. Thus, the presence of neurotransmitter compounds has been shown in organisms lacking a nervous system and even in unicellular organisms. Today, we have evidence that neurotransmitters, which participate in synaptic neurotransmission, are multifunctional substances participating in developmental processes of microorganisms, plants, and animals (Roschchina 2010). In the brain, many neurotransmitters also act as trophic factors in early brain development.
The neurotransmission wiring code, including excitation–secretion coupling, postsynaptic density and axonogenesis is present across multiple taxa and represents a fundamental brain developmental process.

References:
Khadria A,2022. “Tools to Measure Membrane Potential of Neurons”. Biomedical Journal ,45 (5),749–62. https://doi.org/10.1016/j.bj.2022.05.007.
Liebeskind BJ, Hofmann HA, Hillis DM and Zakon HH ,2017. Evolution of animal neural systems, Annual review of ecology, evolution, and systematics, 48, 377-398, Annual Reviews, https://doi.org/10.1146/annurev-ecolsys-110316-023048.
Ogden D(ed.) ,1994. Microelectrode techniques. The Plymouth Workshop Handbook. Cambridge, The Company of Biologists Ltd, 448pp.http://plymsea.ac.uk/id/eprint/7954/
Roshchina VV,2010. Evolutionary considerations of neurotransmitters in microbial, plant, and animal cells. In: Lyte, M., Freestone, P. (eds) Microbial Endocrinology, pp. 17-52. Springer, New York, NY. https://doi.org/10.1007/978-1-4419-5576-0_2